Reaction class: C1a-C1a:C1c+*-*+C2c:*-*; C1a-C1b:*-O2b:C1c-C2b; C1c-C2b:C1a-*:C1a+C2y-C1b+C2c; C1x-C2a:C2y-*:C2y-C2y; C2x-C1b:*-*:C1x+C2y-C1b+C2c; C2y-C1y:*-*:C1x+C1z+C2y-C1b+C1z+C2y; C2y-C2c:C1x+*-*+C1a:C1c+C2x-C2b+C1b
KEGG reaction class RC03205 (atom-type changes at the reaction centre, the different atoms and the matched atoms)

## Substrate-product pairs
  Copalyl diphosphate / Miltiradiene

## Reactions
  Copalyl diphosphate <=> Miltiradiene + Diphosphate (R10585)

## Pathways
  Diterpenoid biosynthesis (rn00904)
  Biosynthesis of secondary metabolites (rn01110)

## Orthologs
  miltiradiene synthase / copalyl diphosphate synthase [EC:4.2.3.131 5.5.1.12] (K18113)
